Organism: Salmonella paratyphi C (strain RKS4594)

Sub-pathway: (R)-lactate from methylglyoxal
Step 2 of 2: Hydroxyacylglutathione hydrolase, gene gloB (SPC_0271), UniProt C0Q6N0, EC 3.1.2.6
  an S-(2-hydroxyacyl)glutathione + H2O = a 2-hydroxy carboxylate + glutathione + H(+) [RHEA:21864]
  Cofactors: Zn(2+)
  Function: Thiolesterase that catalyzes the hydrolysis of S-D-lactoyl-glutathione to form glutathione and D-lactic acid.
  Evidence for the pathway: by sequence model

Pathway: methylglyoxal degradation (secondary metabolite metabolism) in Salmonella paratyphi C (strain RKS4594).
